PAFAH1B1 (platelet-activating factor acetylhydrolase 1b, regulatory subunit 1 (45kDa))
Signalling relations curated in SPIKE. Organism: Homo sapiens.

- Interacts with: KARS1 (IP) [PMID 16169070]; DISC1 (Y2H) [PMID 17043677, 17145710]; NDEL1 (Y2H) [PMID 10931877, 17145710]